Calcifediol
Rattus norvegicus, Comparative Toxicogenomics Database, MeSH D002112

Calcifediol deficiency results in decreased expression of mRNA:
- Actb, Aldoa, Apob, Aqp4, Atp1a1, Atp1a3, Atp1b1, Atp6v1b2, Bcat1, Canx, Cat, Ckb, Cplx2, Cspg5, Cyb5a, Cyp4b1, Dctn4, Dlg1, Dpp6, Eif4h, Fkbp1a, Gabbr1, Gadd45a, Gfap, Gja1, Glul, Gna12, Gnai1, Hsd17b4, Hsp90ab1, Kdr, Klc1, Lre3, Map2, Mapk9, Marcks, Mobp, Nckap1, Nedd4, Nsf, P4hb, Pdia3, Ppm1b, Ppp3r1, Psap, Psat1, Pygb, Rasgrp1, Rasl11a, Rhoa, Scd2, Slc1a3, Snrk, Sod2, Sult2a1, Sult2a6, Syt1, Ubqln1, Vcp, Vdac1 (PMID 17293106)

Calcifediol deficiency results in increased expression of mRNA:
- Aard, Clta, Cycs, Gas5, Gnrhr, Guca2b, Igf1, Krt14, Pdpk1, Pmch, Psma2, Sdc4, Ybx1 (PMID 17293106)

Calcifediol deficiency results in decreased expression of protein:
- Cdh2 (PMID 26210580)

Interactions in context:
- CYP27B1 protein affects the metabolism of Calcifediol (PMID 16061850)
- Calcifediol inhibits the reaction [Theophylline results in increased expression of FGF23 protein] (PMID 26851681)
- Calcifediol inhibits the reaction [Theophylline results in increased expression of PTH protein] (PMID 26851681)

Effects on cell and tissue processes:
- Calcifediol inhibits the reaction [Theophylline results in decreased calcium ion homeostasis], in Urine (PMID 26851681)
- Calcifediol inhibits the reaction [[Theophylline results in decreased calcium ion homeostasis] which results in increased abundance of Calcium], in Urine (PMID 26851681)
- Calcifediol inhibits the reaction [Theophylline results in decreased phosphate ion homeostasis], in Urine (PMID 26851681)
- Calcifediol inhibits the reaction [[Theophylline results in decreased phosphate ion homeostasis] which results in increased abundance of Phosphates], in Urine (PMID 26851681)
- Calcifediol inhibits the reaction [Theophylline affects vitamin D3 metabolic process], in Serum (PMID 26851681)
- Calcifediol inhibits the reaction [[Theophylline affects vitamin D3 metabolic process] which results in decreased abundance of Calcifediol], in Serum (PMID 26851681)
- Calcifediol inhibits the reaction [[Theophylline affects vitamin D3 metabolic process] which results in decreased abundance of Calcitriol], in Serum (PMID 26851681)
- [Theophylline affects vitamin D3 metabolic process] which results in decreased abundance of Calcifediol, in Serum (PMID 26851681)
